Reaction: UDP-N-acetyl-D-glucosamine + Tn antigen <=> UDP + G00028
KEGG reaction R05909

[Equation]
UDP-N-acetyl-D-glucosamine + Tn antigen <=> UDP + G00028

[Pathways]
* Mucin type O-glycan biosynthesis (map00512)
* Metabolic pathways (map01100)

[Modules]
* O-glycan biosynthesis, mucin type core (M00056)

[Enzymes]
* acetylgalactosaminyl-O-glycosyl-glycoprotein beta-1,3-N-acetylglucosaminyltransferase (EC 2.4.1.147)

[Orthologs]
* acetylgalactosaminyl-O-glycosyl-glycoprotein beta-1,3-N-acetylglucosaminyltransferase (B3GNT6, K00739): human B3GNT6

[Cross-references]
* RHEA: 46887
